Relations of Homo sapiens MPP2 in Comparative Toxicogenomics Database, through Pathway Commons
This database curates links between chemicals and genes. Its gene-to-gene pairs are inferred by rule, often only because both genes are linked to the same chemical, so the cited papers may not show a direct effect.

MPP2 has its expression controlled by NOG [PMID 27188386]; TGFB1 [PMID 30165855].
MPP2 is affected by (+)-catechin [PMID 24763279]; 17beta-estradiol [PMID 30165855]; CGP 52608 [PMID 28238834]; FR900359 [PMID 37730182]; Lasiocarpine [PMID 32234424]; N(alpha)-methyl-L-tryptophan [PMID 31054353]; acrolein [PMID 32699268]; acrylamide [PMID 32763439]; alpha-pinene [PMID 32699268]; aristolochic acid A [PMID 33212167]; benzo[a]pyrene [PMID 15034205, 21995607, 22316170, 27901495, 32234424]; bisphenol A [PMID 15223131]; carbamazepine [PMID 25979313]; diazinon [PMID 22964155]; dorsomorphin [PMID 27188386]; doxorubicin [PMID 29803840]; ivermectin [PMID 32959892]; ozone [PMID 32699268]; phenylmercury acetate [PMID 26272509, 27188386]; potassium chromate [PMID 22714537]; sodium arsenite [PMID 34032870, 37682722]; sulforaphane [PMID 31838189]; sunitinib [PMID 31533062]; temozolomide [PMID 31758290]; testosterone [PMID 33359661].
MPP2 is affected by troglitazone [PMID 19140230]; tunicamycin [PMID 29453283]; valproic acid [PMID 25979313]; volatile organic compound [PMID 32699268].
MPP2 is in a complex with RORA.